MNXR189391: Neurosporene, hydrogen-donor:oxygen oxidoreductase

Reaction: AH2 (MNXM1102421) + all-trans-neurosporene (MNXM1370532) + O2 (MNXM735438) = all-trans-lycopene (MNXM1364638) + A (MNXM35) + 2 H2O (WATER)
Not balanced or not checked.
Compounds:
- AH2 (MNXM1102421; seedM:cpd11610)
- all-trans-neurosporene (MNXM1370532; chebi:16833), C40H58, charge 0, SMILES CC(C)=CCC/C(C)=C/C=C/C(C)=C/C=C/C(C)=C/C=C/C=C(C)/C=C/C=C(\C)CC/C=C(\C)CCC=C(C)C
- O2 (MNXM735438; chebi:15379), O2, charge 0, SMILES O=O
- all-trans-lycopene (MNXM1364638; chebi:15948), C40H56, charge 0, SMILES CC(C)=CCC/C(C)=C/C=C/C(C)=C/C=C/C(C)=C/C=C/C=C(C)/C=C/C=C(C)/C=C/C=C(\C)CCC=C(C)C
- A (MNXM35; chebi:13193), H4*, charge 0, SMILES [H][*]([H])([H])[H]
- H2O (WATER; mnx:WATER), H2O, charge 0, SMILES [H]O[H]
EC numbers: 1.3.5.6 (9,9'-di-cis-zeta-carotene desaturase); 1.3.99.26 (all-trans-zeta-carotene desaturase); 1.3.99.30 (phytoene desaturase (3,4-didehydrolycopene-forming)); 1.3.99.31 (phytoene desaturase (lycopene-forming))

The same reaction in each source database:
- ModelSEED rxn06792 (Neurosporene, hydrogen-donor:oxygen oxidoreductase; R04800): O2 + Neurosporene + AH2 = 2 H2O + Lycopene + A
